EC 1.8.1.7: glutathione-disulfide reductase (BRENDA) (part 3 of 17)
Reaction: 2 glutathione +

Natural substrates and products (continued):
- GSSG + NADPH <=> glutathione + NADP+ (special role in cells that do no longer produce macromolecules); Homo sapiens [Krohne-Ehrich 1971]
- GSSG + NADPH => glutathione + NADP+; Euglena gracilis, Euglena gracilis Z [Shigeoka 1987]
- GSSG + NADPH => glutathione + NADP+ (high intracellular concentration of glutathione is important for functionality of thiol groups of cellular proteins); Anabaena sp. [Jiang 1999]
- GSSG + NADPH => glutathione + NADP+ (production of substrate for: glutathione peroxidase EC 1.11.1.9, glutathione-homocystine oxidoreductase EC 1.8.4.1, glutathione-protein disulfide oxidoreductase EC 1.8.4.2); Rattus norvegicus [Williams 1976]
- GSSG + NADPH => glutathione + NADP+ (serves in detoxification); Rattus norvegicus, Bos taurus, Anabaena sp. [Carlberg 1985a, Jiang 1999]
- S-allylmercaptoglutathione disulfide + NADPH + H+ -> 2 S-allylmercaptoglutathione + NADP+; Saccharomyces cerevisiae, Saccharomyces cerevisiae BY4742 [Horn 2018]

Substrates and products:
- active with diverse FAD analogues, dependent on orientation of the cofactor; Homo sapiens [Krauth-Siegel 1985]
- bisubstrate mechanism; Rhodospirillum rubrum [Boll 1969]
- branched mechanism; Anabaena sp., Anabaena sp. 7119, Mus musculus, Rattus norvegicus [Serrano 1984, Lopez-Barea 1979, Carlberg 1975]
- enzyme can catalyze isomerization of protein and interprotein disulfide bonds, the function is localized in the thiol domain; Mus musculus, Rattus norvegicus [Su 2005]
- low transhydrogenase activity with oxidized pyridine nucleotide analogs and diaphorase activity with 2,6-dichlorophenolindophenol as acceptor substrates, NADPH and NADH as donors; Sus scrofa [Boggaram 1978]
- no substrates: dithiolethiones and dithiolones; Saccharomyces cerevisiae [Levron 2000]
- not: cysteamine; Spinacia oleracea [Wirth 1978]
- oxidized lipoamide and oxidized lipoic acid; Allochromatium vinosum [Chung 1975]
- the enzyme has the ability to utilize both NADPH and NADH as electron donors; Xanthomonas campestris [Loprasert 2005]
- the enzyme is not effective to reduce cystine, lipoamide, nor trypanothione disulfide; Phaeodactylum tricornutum [Arias 2010]
- (Z)-ajoene + NADPH + H+ <=> 4,5,9-trithiadodeca-1,6,11-triene + 4,8,9,13-tetrathiahexadeca-1,6,10,15-tetraene + NADP+; Homo sapiens [Gallwitz 1999]
- 1,4-dihydroxy-9,10-anthraquinone + NADPH -> ?; Plasmodium falciparum, Plasmodium falciparum FcB1 [Grellier 2010]
- 1,4-naphthoquinone + NADPH + H+ -> ?; Homo sapiens, Plasmodium falciparum, Plasmodium falciparum FcB1 [Morin 2008, Grellier 2010]
- 1,8-dihydroxy-9,10-anthraquinone + NADPH -> ?; Plasmodium falciparum [Grellier 2010]
- 2 ajoene + 4 NADPH + 4 H+ -> 4,8,9,13-tetrathiahexadeca-1,6,1,15-tetraene + 4 NADP+ + 2 allylmercaptan (also formation of single-electron reduced product and concomitantly superoxide anion radicals); Homo sapiens [Gallwitz 1999]
- 2 ajoene + 4 NADPH + 4 H+ -> 4,8,9,13-tetrathiahexadeca-1,6,1,15-tetraene + 4 NADP+ + 2 allylmercaptan (i.e. (E,Z)-4,5,9-trithiadodeca-1,6,11-triene-9-oxide, substrate and inhibitor); Homo sapiens [Gallwitz 1999]
- 2,3-dimethylquinoxaline-5,8-dione + NADPH + H+ -> ?; Homo sapiens, Plasmodium falciparum [Morin 2008]
- 2,5-bis(aziridin-1-yl)-3,6-dimethylcyclohexa-2,5-diene-1,4-dione + NADPH -> ?; Plasmodium falciparum [Grellier 2010]
- 2,5-bis(aziridin-1-yl)-3-(hydroxymethyl)-6-methylcyclohexa-2,5-diene-1,4-dione + NADPH -> ?; Plasmodium falciparum [Grellier 2010]
- 2,5-bis(aziridin-1-yl)cyclohexa-2,5-diene-1,4-dione + NADPH -> ?; Plasmodium falciparum [Grellier 2010]
- 2,5-bis(ethylamino)-3,6-di(aziridinyl)-1,4-benzoquinone + NADPH -> ?; Plasmodium falciparum [Grellier 2010]
- 2,6-dimethyl-1,4-benzoquinone + NADPH -> ?; Plasmodium falciparum [Grellier 2010]
- 2-hydroxy-1,4-naphthoquinone + NADPH -> ?; Plasmodium falciparum [Grellier 2010]
- 2-hydroxy-3-methyl-1,4-naphthoquinone + NADPH -> ?; Plasmodium falciparum [Grellier 2010]
- 2-methyl-1,4-naphthoquinone + NADPH -> ?; Plasmodium falciparum [Grellier 2010]
- 5,5'-dithiobis(2-nitrobenzoic acid) + NADPH + H+ -> 2-nitro-5-thiobenzoate + NADP+; Schistosoma mansoni [Angelucci 2008]
- 5,8-dihydroxy-1,4-naphthoquinone + NADPH -> ?; Plasmodium falciparum, Plasmodium falciparum FcB1 [Grellier 2010]
- 5-hydroxy-1,4-naphthoquinone + NADPH -> ?; Plasmodium falciparum, Plasmodium falciparum FcB1 [Grellier 2010]
- 6,7-dimethylquinoline-5,8-dione + NADPH + H+ -> ?; Homo sapiens, Plasmodium falciparum [Morin 2008]
- 6-methylquinoline-5,8-dione + NADPH + H+ -> ?; Homo sapiens, Plasmodium falciparum [Morin 2008]
- 7-methylquinoline-5,8-dione + NADPH + H+ -> ?; Homo sapiens, Plasmodium falciparum [Morin 2008]
- 9,10-phenanthrene quinone + NADPH -> ?; Plasmodium falciparum [Grellier 2010]
- ajoene + NADPH + H+ -> 4,5,9-trithiadodeca-1,6,11-triene + NADP+ + H2O (also formation of single-electron reduced product and concomitantly superoxide anion radicals); Homo sapiens [Gallwitz 1999]
- ajoene + NADPH + H+ -> 4,5,9-trithiadodeca-1,6,11-triene + NADP+ + H2O (i.e. (E,Z)-4,5,9-trithiadodeca-1,6,11-triene-9-oxide, substrate and inhibitor); Homo sapiens [Gallwitz 1999]
- AuCl4- + NADPH + H+ -> ? (formation of gold nanoparticles at the active site of glutathione reductase that are tightly bound through the catalytic cysteines. The nanoparticles can be removed from the glutathione reductase active site with thiol reagents such as 2-mercaptoethanol); Escherichia coli [Scott 2008]
- bis-N,N'-(gamma-glutamylcystine) + NADPH + H+ <=> ?; Saccharomyces cerevisiae [Schirmer 1989]
- bis-N-chloro-gamma-L-glutamyl derivative of GSSG + NADPH + H+ -> ? + glutathione + NADP+; Saccharomyces cerevisiae [Nagy 2007]
- diallyl trisulfide + NADPH -> ?; Homo sapiens [Gallwitz 1999]
- diethyl [2,5-bis(aziridin-1-yl)-3,6-dioxocyclohexa-1,4-diene-1,4-diyl]biscarbamate + NADPH -> ?; Plasmodium falciparum [Grellier 2010]
- ferricyanide + NADPH + H+ <=> ferrocyanide + NADP+; Equus caballus [Garcia-Alfonso 1993]
- glutathione + NADP+ <=> glutathione disulfide + NADPH + H+ (mixed disulfide of CoA and glutathione); Homo sapiens, Limnospira maxima [Schirmer 1989, Rendon 1986]
- glutathione disulfide + NADH + H+ -> 2 glutathione + NAD+; Xanthomonas campestris [Loprasert 2005]
- glutathione disulfide + NADH + H+ -> glutathione + NAD+; Homo sapiens, Pisum sativum, Escherichia coli, Escherichia coli S33, Allochromatium vinosum, Moniezia expansa, Equus caballus, Anabaena sp., Acidithiobacillus ferrooxidans, Acidithiobacillus ferrooxidans AP19-3, Xanthomonas campestris [Nakashima 1976, Connell 1986, Mata 1984, Chung 1975, McCallum 1995, Garcia-Alfonso 1993, Jiang 1999, Sugio 1995, Loprasert 2005]
- glutathione disulfide + NADH + H+ -> glutathione + NAD+ (NADH is used as a coenzyme with a lower efficiency (32.7%) than NADPH); Rattus norvegicus [Can 2010]
- glutathione disulfide + NADPH + H+ -> 2 glutathione + NADP+; Saccharomyces cerevisiae, Haemonchus contortus, Rattus norvegicus, Lithobates sylvaticus, Cenchrus americanus, Sphingomonas sp., Mus musculus [Murakami 2014, Plancarte 2017, Adem 2016, Dawson 2017, Achary 2015, VuThi 2019, Hoffmann 2017]
- glutathione disulfide + NADPH + H+ -> glutathione + NADP+; Vigna unguiculata, Mus musculus, Homo sapiens, Rattus norvegicus, Saccharomyces cerevisiae, Schizosaccharomyces pombe, Plasmodium falciparum, Pisum sativum, Oncorhynchus mykiss, Bos taurus, Ipomoea batatas, Oryza sativa, Cyprinus carpio, Nicotiana tabacum, Pteris vittata, Pteris ensiformis, Arabidopsis thaliana, Chlorocebus aethiops, Colwellia psychrerythraea [Contour-Ansel 2006, Rice 2005, Pivetta 2006, Rachdan 2005, Erat 2006, Witte 2005, Sahoo 2006, Bauer 2006, Deponte 2005, Romero-Puertas 2006, Yang 2006, Nagy 2007, Tekman 2008, Ulusu 2007, Arning 2008, Sentuerk 2009, Cardoso 2008, Chen 2009, Senturk 2008, Hong 2009, Abd Ellah 2008, Franco 2008, Rousar 2010, Ding 2009, Kertulis-Tartar 2009]
- glutathione disulfide + NADPH + H+ -> glutathione + NADP+; further papers [Marty 2009, Tandogan 2010a, Zhao 2009a, Zhao 2009b, Liu 2009, Can 2010, Ji 2015]
- glutathione disulfide + NADPH + H+ <=> glutathione + NADP+; Xanthomonas campestris, Homo sapiens [Loprasert 2005, Sentuerk 2008, Senturk 2009]
- glutathione disulfide + NADPH + H+ => glutathione + NADP+ (product: using levels up to 300 mM NADP+ and 1 mM glutathione, the enzyme does not catalyse the reverse reaction, indicating that its physiological function is the reduction of GSSG or GSNO but not the opposite); Phaeodactylum tricornutum [Arias 2010]
- glutathione disulfide + NADPH -> glutathione + NADP+; Homo sapiens, Escherichia coli, Bos taurus, Rattus norvegicus [Williams 2004, Knapp 2004, Dringen 2002, Nagaoka 2004]
- glutathione disulfide + NADPH -> glutathione + NADP+ (enzyme contains an active site disulfide/dithiol depending on the redox status); Plasmodium falciparum, Homo sapiens [Savvides 2002]
- glutathione disulfide + NADPH -> glutathione + NADP+ (optimum ionic strength is 0.75 M using Tris-HCl buffer in presence of EDTA); Gallus gallus [Erat 2005a]
- glutathione disulfide + NADPH -> glutathione + NADP+ (optimum ionic strength is 435 mM); Bos taurus [Erat 2003]
- glutathione-S-sulfonate + NADPH + H+ <=> ?; Saccharomyces cerevisiae [Schirmer 1989]
- GSSG + NADPH + H+ -> glutathione + NADP+; Trachemys scripta, Homo sapiens, Rattus norvegicus, Rattus norvegicus Wistar, Saccharomyces cerevisiae, Plasmodium falciparum, Bos taurus [Willmore 2007, Hu 2007, Bishop 2007, Tandogan 2007, Morin 2008, Yu 2007, Tandogan 2010b]
- GSSG + NADPH + H+ -> GSH + NADP+; Schistosoma mansoni, Mus musculus [Angelucci 2008, Park 2009, Sharma 2009]
- GSSG + NADPH -> glutathione + NADP+; Plasmodium falciparum, Sus scrofa, Bos taurus, Oryctolagus cuniculus, Spinacia oleracea, Litomosoides carinii, Saccharomyces cerevisiae, Homo sapiens, Escherichia coli, Medicago sativa, Onobrychis viciifolia, Ovis aries, Pisum sativum, Rattus norvegicus, Meriones unguiculatus, Anabaena sp., Anabaena sp. 7119, Mus musculus, Escherichia coli 11, Hemicentrotus pulcherrimus, Oryza sativa, Rhodospirillum rubrum, Picea rubens, Chlamydomonas reinhardtii, Trypanosoma brucei rhodesiense, Trypanosoma brucei gambiense, Cyberlindnera mrakii, Acidithiobacillus ferrooxidans, Acidithiobacillus ferrooxidans AP19-3, Triticum turgidum subsp. durum [Krauth-Siegel 1996, Schirmer 1989, Colman 1971, Moroff 1978, Scrutton 1987, Kidambi 1990, Acan 1989, Wong 1988, Boggaram 1979, Harding 1973, Worthington 1975, Nakashima 1976, Connell 1986, Bielawski 1986, Zanetti 1979, Zanetti 1986, Malaisse 1985, Carlberg 1981a, Le Trang 1983, Serrano 1984, Carlberg 1981b, Lopez-Barea 1979, Pigiet 1977, Mannervik 1976, Carlberg 1975]
- GSSG + NADPH -> glutathione + NADP+; further papers [Ii 1974, Ida 1971a, Boll 1969, Hausladen 1994, Serrano 1993, Cunningham 1994, Levron 2000, Pandey 1997, Francescutti 1996, Iio 1993, Miki 1996, Sugio 1995, De Lamotte 2000, Stoll 1997, Carlberg 1985b, Henderson 1991]
- GSSG + NADPH -> glutathione + NADP+ (5,5'-dithiobis(2-nitrobenzoic acid)); Achromobacter starkeyi [Ruiz-Herrera 1968]
- GSSG + NADPH -> glutathione + NADP+ (S-sulfoglutathione and some mixed disulfides, with the exception of the mixed disulfide of coenzyme A and GSH, are poor substrates); Sus scrofa [Boggaram 1978]

References:
[Krauth-Siegel 1996] Krauth-Siegel, R.L.; Mueller, J.G.; Lottspeich, F.; Schirmer, R.H. Glutathione reductase and glutamate dehydrogenase of Plasmodium falciparum, the causative agent of tropical malaria (1996), Eur. J. Biochem., 235, 345-350.
[Williams 1976] Williams, C.H. Flavin-containing dehydrogenases (1976), The Enzymes, 3rd Ed. (Boyer, P. D. , ed. ), 13, 89-173.
[Schirmer 1989] Schirmer, R.H.; Krauth-Siegel, R.L.; Schulz, G.E. Glutathione reductase (1989), Coenzymes and cofactors, Glutathione, Chem. Biochem. Med. Aspects Pt. A (Dolphin D, Poulson R, Avromonic O, eds. ) John Wiley & Sons, New York, 3, 553-596.
[Colman 1971] Colman, R.F. Glutathione reductase (yeast) (1971), Methods Enzymol., 17, 500-503.
[Carlberg 1985a] Carlberg, I.; Mannervik, B. Glutathione reductase (1985), Methods Enzymol., 113, 484-490.
[Moroff 1978] Moroff, G.; Kosow, D.P. Characterization of human platelet glutathione reductase (1978), Biochim. Biophys. Acta, 527, 327-336.
[Ruiz-Herrera 1968] Ruiz-Herrera, J.; Amezcua-Ortega, R.; Trujillo, A. Purification and properties of a disulfide reductase obtained from Achromobacter starkeyi (1968), J. Biol. Chem., 243, 4083-4088.
[Scrutton 1987] Scrutton, N.S.; Berry, A.; Perham, R.N. Purification and characterization of glutathione reductase encoded by a cloned and over-expressed gene in Escherichia coli (1987), Biochem. J., 245, 875-880.
[Kidambi 1990] Kidambi, S.P.; Mahan, J.R.; Matches, A.G. Purification and thermal dependence of glutathione reductase from two forage legume species (1990), Plant Physiol., 92, 363-367.
[Acan 1989] Acan, N.L.; Tezcan, E.F. Sheep brain glutathione reductase: purification and general properties (1989), FEBS Lett., 250, 72-74.
[Wong 1988] Wong, K.K.; Vanoni, M.A.; Blanchard, J.S. Glutathione reductase: solvent equilibrium and kinetic isotope effects (1988), Biochemistry, 27, 7091-7096.
[Shigeoka 1987] Shigeoka, S.; Onishi, T.; Nakano, Y.; Kitaoka, S. Characterization and physiological function of glutathione reductase in Euglena gracilis z (1987), Biochem. J., 242, 511-515.
[Boggaram 1979] Boggaram, V.; Brobjer, T.; Larson, K.; Mannervik, B. Purification of glutathione reductase from porcine erythrocytes by the use of affinity chromatography on 2,5-ADP-Sepharose 4B and crystallization of the enzyme (1979), Anal. Biochem., 98, 335-340.
[Boggaram 1978] Boggaram, V.; Larson, K.; Mannervik, B. Characterization of glutathione reductase from porcine erythrocytes (1978), Biochim. Biophys. Acta, 527, 337-347.
[Harding 1973] Harding, J.J. Affinity chromatography in the purification of glutathione reductase (1973), J. Chromatogr., 77, 191-199.
[Worthington 1975] Worthington, D.J.; Rosemeyer, M.A. Glutathione reductase from human erythrocytes. Molecular weight, subunit composition and aggregation properties (1975), Eur. J. Biochem., 60, 459-466.
[Nakashima 1976] Nakashima, K.; Miwa, S.; Yamauchi, K. Human erythrocyte glutathione reductase. I. Purification and properties (1976), Biochim. Biophys. Acta, 445, 309-323.
[Krohne-Ehrich 1971] Krohne-Ehrich, G.; Schirmer, R.H.; Untucht-Grau, R. Glutathione reductase from human erythrocytes (1971), Eur. J. Biochem., 80, 65-71.
[Krauth-Siegel 1985] Krauth-Siegel, R.L.; Schirmer, R.H.; Ghisla, S. FAD analogues as prosthetic groups of human glutathione reductase. Properties of the modified enzyme species and comparisons with the active site structure (1985), Eur. J. Biochem., 148, 335-344.
[Connell 1986] Connell, J.P.; Mullet, J.E. Pea chloroplast glutathione reductase: purification and characterization (1986), Plant Physiol., 82, 351-356.
[Bielawski 1986] Bielawski, W.; Joy, K.W. Properties of glutathione reductase from chloroplasts and roots of pea (1986), Phytochemistry, 25, 2261-2265.
[Rendon 1986] Rendon, J.L.; Calcagno, M.; Mendoza-Hernandez, G.; Ondarza, R.N. Purification, properties, and oligomeric structure of glutathione reductase from the cyanobacterium Spirulina maxima (1986), Arch. Biochem. Biophys., 248, 215-223.
[Zanetti 1979] Zanetti, G. Rabbit liver glutathione reductase. Purification and properties (1979), Arch. Biochem. Biophys., 198, 241-246.
[Zanetti 1986] Zanetti, G.; Beretta, C.; Malandra, D. Properties of rabbit liver glutathione reductase reconstituted with FAD analogs (1986), Arch. Biochem. Biophys., 244, 831-837.
[Malaisse 1985] Malaisse, W.J.; Dufrane, S.P.; Mathias, P.C.F.; Carpinelli, A.R.; Malaisse-Lagae, F.; Garcia-Morales, P.; Valverde, I.; Sener, A. The coupling of metabolic to secretory events in pancreatic islets. The possible role of glutathione reductase (1985), Biochim. Biophys. Acta, 844, 256-264.
[Mata 1984] Mata, A.M.; Pinto, M.C. Purification by affinity chromatography of glutathione reductase (EC 1.6.4.2) from Escherichia coli and characterization of such enzyme (1984), Z. Naturforsch. C, 39, 908-915.
[Carlberg 1981a] Carlberg, I.; Altmejd, B.; Mannervik, B. Purification and immunological studies of glutathione reductase from rat liver. Evidence for an antigenic determinant at the nucleotide-binding domain of the enzyme (1981), Biochim. Biophys. Acta, 677, 146-152.
[Le Trang 1983] Le Trang, N.; Bhargava, K.K.; Cerami, A. Purification of glutathione reductase from gerbil liver in two steps (1983), Anal. Biochem., 133, 94-99.
[Serrano 1984] Serrano, A.; Rivas, J.; Losada, M. Purification and properties of glutathione reductase from the cyanobacterium Anabaena sp. strain 7119 (1984), J. Bacteriol., 158, 317-324.
[Carlberg 1981b] Carlberg, I.; Mannervik, B. Purification and characterization of glutathione reductase from calf liver. An improved procedure for affinity chromatography on 2,5-ADP-Sepharose 4B (1981), Anal. Biochem., 116, 531-536.
[Lopez-Barea 1979] Lopez-Barea, J.; Lee, C.Y. Mouse-liver glutathione reductase. Purification, kinetics, and regulation (1979), Eur. J. Biochem., 98, 487-499.
[Wirth 1978] Wirth, E.; Latzko, E. Partial purification and properties of spinach leaf glutathione reductase (1978), Z. Pflanzenphysiol., 89, 69-75.
[Pigiet 1977] Pigiet, V.P.; Conley, R.R. Purification of thioredoxin, thioredoxin reductase, and glutathione reductase by affinity chromatography (1977), J. Biol. Chem., 252, 6367-6372.
[Mannervik 1976] Mannervik, B.; Jacobsson, K.; Boggaram, V. Purification of glutathione reductase from erythrocytes by the use of affinity chromatography on 2, 5-ADP-Sepharose 4-B (1976), FEBS Lett., 66, 221-224.
[Carlberg 1975] Carlberg, I.; Mannervik, B. Purification and characterization of the flavoenzyme glutathione reductase from rat liver (1975), J. Biol. Chem., 250, 5475-5480.
[Chung 1975] Chung, Y.C.; Hurlbert, R.E. Purification and properties of the glutathione reductase of Chromatium vinosum (1975), J. Bacteriol., 123, 203-211.
[Ii 1974] Ii, I.; Sakai, H. Glutathione reductase in the sea urchin egg. I. Purification and general properties (1974), Biochim. Biophys. Acta, 350, 141-150.
[Ida 1971a] Ida, S.; Morita, Y. Studies on respiratory enzymes in rice kernel. Part VII. Purification of an acidic flavoprotein, glutathione reductase, from rice embryos (1971), Agric. Biol. Chem., 35, 1542-1549.
[Boll 1969] Boll, M. Glutathione reductase from Rhodospirillum rubrum (1969), Arch. Mikrobiol., 66, 374-388.
[McCallum 1995] McCallum, M.J.; Barrett, J. The purification and properties of glutathione reductase from the cestode Moniezia expansa (1995), Int. J. Biochem. Cell Biol., 27, 393-401.
[Garcia-Alfonso 1993] Garcia-Alfonso, C.; Martinez-Galisteo, E.; Llobell, A.; Barcena, J.A.; Lopez-Barea, J. Horse-liver glutathione reductase: purification and characterization (1993), Int. J. Biochem., 25, 61-68.
[Hausladen 1994] Hausladen, A.; Alscher, R.G. Cold-hardiness-specific glutathione reductase isoenzymes in red spruce. Thermal dependence of kinetic parameters and possible regulatory mechanisms (1994), Plant Physiol., 105, 215-223.
[Serrano 1993] Serrano, A.; Llobell, A. Occurrence of two isoforms of glutathione reductase in the green alga Chlamydomonas reinhardtii (1993), Planta, 190, 199-205.
[Cunningham 1994] Cunningham, M.L.; Zvelebil, M.J.J.M.; Fairlamb, A.H. Mechanism of inhibition of trypanothione reductase and glutathione reductase by trivalent organic arsenicals (1994), Eur. J. Biochem., 221, 285-295.
[Levron 2000] Levron, B.; Burgot, G.; Burgot, J.L. On the reduction of dithiolethiones and dithiolylium ions by NADPH and glutathione reductase (2000), Arch. Biochem. Biophys., 382, 189-194.
[Pandey 1997] Pandey, A.; Iyengar, L.; Katiyar, S.S. Modification of an essential amino group of glutathione reductase from yeast by pyridoxal 5'-phosphate (1997), J. Enzyme Inhib., 12, 143-154.
[Jiang 1999] Jiang, F.; Mannervik, B. Optimized heterologous expression of glutathione reductase from cyanobacterium Anabaena PCC 7120 and characterization of the recombinant protein (1999), Protein Expr. Purif., 15, 92-98.
[Francescutti 1996] Francescutti, D.; Baldwin, J.; Lee, L.; Mutus, B. Peroxynitrite modification of glutathione reductase: modeling studies and kinetic evidence suggest the modification of tyrosines at the glutathione disulfide binding site (1996), Protein Eng., 9, 189-194.
[Iio 1993] Iio, M.; Kawaguchi, H.; Sakota, Y.; Otonari, J.; Nitahara, H. Effects of polyphenols, including flavonoids, on glutathione S-transferase and glutathione reductase (1993), Biosci. Biotechnol. Biochem., 57, 1678-1680.
[Miki 1996] Miki, T.; Tsujimoto, Y.; Miyabe, S.; Sugiyama, K.i.; Izawa, S.; Inoue, Y.; Kimura, A. Oxidative stress response in yeast: purification and characterization of glutathione reductase from Hansenula mrakii (1996), Biosci. Biotechnol. Biochem., 60, 1207-1209.
[Sugio 1995] Sugio, T.; Matsugi, S.; Tanaka, T.; Fujita, M.; Tano, T. Purification and some properties of glutathione reductase from iron-oxidizing bacterium Thiobacillus ferrooxidans (1995), Biosci. Biotechnol. Biochem., 59, 1568-1570.
[De Lamotte 2000] De Lamotte, F.; Vianey-Liaud, N.; Duviau, M.P.; Kobrehel, K. Glutathione reductase in wheat grain. 1. Isolation and characterization (2000), J. Agric. Food Chem., 48, 4978-4983.
[Stoll 1997] Stoll, V.S.; Simpson, S.J.; Krauth-Siegel, R.L.; Walsh, C.T.; Pai, E.F. Glutathione reductase turned into trypanothione reductase: structural analysis of an engineered change in substrate specificity (1997), Biochemistry, 36, 6437-6447.
[Gallwitz 1999] Gallwitz, H.; Bonse, S.; Martinez-Cruz, A.; Schlichting, I.; Schumacher, K.; Krauth-Siegel, R.L. Ajoene is an inhibitor and subversive substrate of human glutathione reductase and Trypanosoma cruzi trypanothione reductase: crystallographic, kinetic, and spectroscopic studies (1999), J. Med. Chem., 42, 364-372.
[Carlberg 1985b] Carlberg, I.C.; Sahlman, L.; Mannervik, B. The effect of 2,4,6-trinitrobenzenesulfonate on mercuric reductase, glutathione reductase and lipoamide dehydrogenase (1985), FEBS Lett., 180, 102-106.
[Erat 2005a] Erat, M.; Demir, H.; Sakiroglu, H. Purification of glutathione reductase from chicken liver and investigation of kinetic properties (2005), Appl. Biochem. Biotechnol., 125, 127-138.
[Williams 2004] Williams, A.C.; Ford, W.C. Functional significance of the pentose phosphate pathway and glutathione reductase in the antioxidant defenses of human sperm (2004), Biol. Reprod., 71, 1309-1316.
[Knapp 2004] Knapp, K.G.; Swartz, J.R. Cell-free production of active E. coli thioredoxin reductase and glutathione reductase (2004), FEBS Lett., 559, 66-70.
[Savvides 2002] Savvides, S.N.; Scheiwein, M.; Bohme, C.C.; Arteel, G.E.; Karplus, P.A.; Becker, K.; Schirmer, R.H. Crystal structure of the antioxidant enzyme glutathione reductase inactivated by peroxynitrite (2002), J. Biol. Chem., 277, 2779-2784.
[Su 2005] Su, D.; Novoselov, S.V.; Sun, Q.A.; Moustafa, M.E.; Zhou, Y.; Oko, R.; Hatfield, D.L.; Gladyshev, V.N. Mammalian selenoprotein thioredoxin/glutathione reductase: roles in disulfide bond formation and sperm maturation (2005), J. Biol. Chem., 280, 26491-26498.
[Dringen 2002] Dringen, R.; Gutterer, J.M. Glutathione reductase from bovine brain (2002), Methods Enzymol., 348, 281-288.
[Erat 2003] Erat, M.; Sakiroglu, H.; Ciftci, M. Purification and characterization of glutathione reductase from bovine erythrocytes (2003), Prep. Biochem. Biotechnol., 33, 283-300.
[Nagaoka 2004] Nagaoka, Y.; Iuchi, Y.; Ikeda, Y.; Fujii, J. Glutathione reductase is expressed at high levels in pancreatic islet cells (2004), Redox Rep., 9, 321-324.
[Henderson 1991] Henderson, G.B.; Murgolo, N.J.; Kuriyan, J.; Osapay, K.; Kominos, D.; Berry, A.; Scrutton, N.S.; Hinchliffe, N.W.; Perham, R.N.; Cerami, A. Engineering the substrate specificity of glutathione reductase toward that of trypanothione reduction (1991), Proc. Natl. Acad. Sci. USA, 88, 8769-8773.
[Contour-Ansel 2006] Contour-Ansel, D.; Torres-Franklin, M.L.; Cruz DE Carvalho, M.H.; DArcy-Lameta, A.; Zuily-Fodil, Y. Glutathione reductase in leaves of cowpea: cloning of two cDNAs, expression and enzymatic activity under progressive drought stress, desiccation and abscisic acid treatment (2006), Ann. Bot., 98, 1279-1287.
[Loprasert 2005] Loprasert, S.; Whangsuk, W.; Sallabhan, R.; Mongkolsuk, S. The unique glutathione reductase from Xanthomonas campestris: gene expression and enzyme characterization (2005), Biochem. Biophys. Res. Commun., 331, 1324-1330.
[Rice 2005] Rice, K.P.; Penketh, P.G.; Shyam, K.; Sartorelli, A.C. Differential inhibition of cellular glutathione reductase activity by isocyanates generated from the antitumor prodrugs Cloretazine and BCNU (2005), Biochem. Pharmacol., 69, 1463-1472.
[Pivetta 2006] Pivetta, L.A.; Dafre, A.L.; Zeni, G.; Rocha, J.B.; Farina, M. Acetaldehyde does not inhibit glutathione peroxidase and glutathione reductase from mouse liver in vitro (2006), Chem. Biol. Interact., 159, 196-204.
[Rachdan 2005] Rachdan, D.; Lou, M.F.; Harding, J.J. Glutathione reductase from human cataract lenses can be revived by reducing agents and by a molecular chaperone, alpha-crystallin (2005), Curr. Eye Res., 30, 919-925.
[Erat 2006] Erat, M.; Ciftci, M. Effect of melatonin on enzyme activities of glutathione reductase from human erythrocytes in vitro and from rat erythrocytes in vivo (2006), Eur. J. Pharmacol., 537, 59-63.
[Witte 2005] Witte, A.B.; Anestal, K.; Jerremalm, E.; Ehrsson, H.; Arner, E.S. Inhibition of thioredoxin reductase but not of glutathione reductase by the major classes of alkylating and platinum-containing anticancer compounds (2005), Free Radic. Biol. Med., 39, 696-703.
[Sahoo 2006] Sahoo, R.; Dutta, T.; Das, A.; Sinha Ray, S.; Sengupta, R.; Ghosh, S. Effect of nitrosative stress on Schizosaccharomyces pombe: inactivation of glutathione reductase by peroxynitrite (2006), Free Radic. Biol. Med., 40, 625-631.
[Bauer 2006] Bauer, H.; Fritz-Wolf, K.; Winzer, A.; Kuehner, S.; Little, S.; Yardley, V.; Vezin, H.; Palfey, B.; Schirmer, R.H.; Davioud-Charvet, E. A fluoro analogue of the menadione derivative 6-[2-(3-methyl)-1,4-naphthoquinolyl]hexanoic acid is a suicide substrate of glutathione reductase. Crystal structure of the alkylated human enzyme (2006), J. Am. Chem. Soc., 128, 10784-10794.
[Deponte 2005] Deponte, M.; Urig, S.; Arscott, L.D.; Fritz-Wolf, K.; Reau, R.; Herold-Mende, C.; Koncarevic, S.; Meyer, M.; Davioud-Charvet, E.; Ballou, D.P.; Williams, C.H.; Becker, K. Mechanistic studies on a novel, highly potent gold-phosphole inhibitor of human glutathione reductase (2005), J. Biol. Chem., 280, 20628-20637.
[Willmore 2007] Willmore, W.G.; Storey, K.B. Purification and properties of glutathione reductase from liver of the anoxia-tolerant turtle, Trachemys scripta elegans (2007), Mol. Cell. Biochem., 297, 139-149.
[Romero-Puertas 2006] Romero-Puertas, M.C.; Corpas, F.J.; Sandalio, L.M.; Leterrier, M.; Rodriguez-Serrano, M.; Del Rio, L.A.; Palma, J.M. Glutathione reductase from pea leaves: Response to abiotic stress and characterization of the peroxisomal isozyme (2006), New Phytol., 170, 43-52.
[Yang 2006] Yang, M.S.; Chan, H.W.; Yu, L.C. Glutathione peroxidase and glutathione reductase activities are partially responsible for determining the susceptibility of cells to oxidative stress (2006), Toxicology, 226, 126-130.
[Hu 2007] Hu, Y.; Urig, S.; Koncarevic, S.; Wu, X.; Fischer, M.; Rahlfs, S.; Mersch-Sundermann, V.; Becker, K. Glutathione- and thioredoxin-related enzymes are modulated by sulfur-containing chemopreventive agents (2007), Biol. Chem., 388, 1069-1081.
[Nagy 2007] Nagy, P.; Ashby, M.T. Kinetics and mechanism of the oxidation of the glutathione dimer by hypochlorous Acid and catalytic reduction of the chloroamine product by glutathione reductase (2007), Chem. Res. Toxicol., 20, 79-87.
[Tekman 2008] Tekman, B.; Ozdemir, H.; Senturk, M.; Ciftci, M. Purification and characterization of glutathione reductase from rainbow trout (Oncorhynchus mykiss) liver and inhibition effects of metal ions on enzyme activity (2008), Comp. Biochem. Physiol. C, 148, 117-121.
[Bishop 2007] Bishop, G.M.; Dringen, R.; Robinson, S.R. Zinc stimulates the production of toxic reactive oxygen species (ROS) and inhibits glutathione reductase in astrocytes (2007), Free Radic. Biol. Med., 42, 1222-1230.
[Scott 2008] Scott, D.; Toney, M.; Muzikar, M. Harnessing the mechanism of glutathione reductase for synthesis of active site bound metallic nanoparticles and electrical connection to electrodes (2008), J. Am. Chem. Soc., 130, 865-874.
[Tandogan 2007] Tandogan, B.; Ulusu, N.N. The inhibition kinetics of yeast glutathione reductase by some metal ions (2007), J. Enzyme Inhib. Med. Chem., 22, 489-495.
[Ulusu 2007] Ulusu, N.N.; Tandogan, B. Purification and kinetic properties of glutathione reductase from bovine liver (2007), Mol. Cell. Biochem., 303, 45-51.
[Morin 2008] Morin, C.; Besset, T.; Moutet, J.C.; Fayolle, M.; Brueckner, M.; Limosin, D.; Becker, K.; Davioud-Charvet, E. The aza-analogues of 1,4-naphthoquinones are potent substrates and inhibitors of plasmodial thioredoxin and glutathione reductases and of human erythrocyte glutathione reductase (2008), Org. Biomol. Chem., 6, 2731-2742.
[Angelucci 2008] Angelucci, F.; Miele, A.E.; Boumis, G.; Dimastrogiovanni, D.; Brunori, M.; Bellelli, A. Glutathione reductase and thioredoxin reductase at the crossroad: the structure of Schistosoma mansoni thioredoxin glutathione reductase (2008), Proteins, 72, 936-945.
[Yu 2007] Yu, J.; Zhou, C. Crystal structure of glutathione reductase Glr1 from the yeast Saccharomyces cerevisiae (2007), Proteins Struct. Funct. Bioinform., 68, 972-979.
[Arning 2008] Arning, J.; Dringen, R.; Schmidt, M.; Thiessen, A.; Stolte, S.; Matzke, M.; Bottin-Weber, U.; Caesar-Geertz, B.; Jastorff, B.; Ranke, J. Structure-activity relationships for the impact of selected isothiazol-3-one biocides on glutathione metabolism and glutathione reductase of the human liver cell line Hep G2 (2008), Toxicology, 246, 203-212.
[Park 2009] Park, U.H.; Han, H.S.; Um, E.; An, X.H.; Kim, E.J.; Um, S.J. Redox regulation of transcriptional activity of retinoic acid receptor by thioredoxin glutathione reductase (TGR) (2009), Biochem. Biophys. Res. Commun., 390, 241-246.
[Sentuerk 2008] Sentuerk, M.; Guelcin, I.; Ciftci, M.; Kuefrevioglu, O.I. Dantrolene inhibits human erythrocyte glutathione reductase (2008), Biol. Pharm. Bull., 31, 2036-2039.
[Sentuerk 2009] Sentuerk, M.; Talaz, O.; Ekinci, D.; Cavdar, H.; Kuefrevio?lu, O.I. In vitro inhibition of human erythrocyte glutathione reductase by some new organic nitrates (2009), Bioorg. Med. Chem. Lett., 19, 3661-3663.
[Cardoso 2008] Cardoso, L.; Ferreira, S.; Hermes-Lima, M. Reductive inactivation of yeast glutathione reductase by Fe(II) and NADPH (2008), Comp. Biochem. Physiol. A, 151, 313-321.
[Chen 2009] Chen, C.J.; Huang, C.Y.; Huang, J.K.; Lin, C.Y.; Lin, C.T. Cloning, expression, and purification of a functional glutathione reductase from sweet potato (Ipomoea batatas [L.] Lam): Kinetic studies and characterization (2009), J. Agric. Food Chem., 57, 4403-4408.
[Senturk 2008] Senturk, M.; Kufrevioglu, O.I.; Ciftci, M. Effects of some antibiotics on human erythrocyte glutathione reductase: an in vitro study (2008), J. Enzyme Inhib. Med. Chem., 23, 144-148.
[Senturk 2009] Senturk, M.; Irfan Kufrevioglu, O.; Ciftci, M. Effects of some analgesic anaesthetic drugs on human erythrocyte glutathione reductase: an in vitro study (2009), J. Enzyme Inhib. Med. Chem., 24, 420-424.
[Sharma 2009] Sharma, M.; Khanna, S.; Bulusu, G.; Mitra, A. Comparative modeling of thioredoxin glutathione reductase from Schistosoma mansoni: a multifunctional target for antischistosomal therapy (2009), J. Mol. Graph. Model., 27, 665-675.
[Hong 2009] Hong, C.Y.; Chao, Y.Y.; Yang, M.Y.; Cho, S.C.; Huei Kao, C. Na+ but not Cl- or osmotic stress is involved in NaCl-induced expression of glutathione reductase in roots of rice seedlings (2009), J. Plant Physiol., 166, 1598-1606.
[Abd Ellah 2008] Abd Ellah, M.R.; Okada, K.; Goryo, M.; Kobayashi, S.; Oishi, A.; Yasuda, J. Total glutathione and glutathione reductase in bovine erythrocytes and liver biopsy (2008), J. Vet. Med. Sci., 70, 861-864.
[Franco 2008] Franco, J.L.; Posser, T.; Mattos, J.J.; Sanchez-Chardi, A.; Trevisan, R.; Oliveira, C.S.; Carvalho, P.S.; Leal, R.B.; Marques, M.R.; Bainy, A.C.; Dafre, A.L. Biochemical alterations in juvenile carp (Cyprinus carpio) exposed to zinc: glutathione reductase as a target (2008), Mar. Environ. Res., 66, 88-89.
[Rousar 2010] Rousar, T.; Parik, P.; Kucera, O.; Bartos, M.; Cervinkova, Z. Glutathione reductase is inhibited by acetaminophen-glutathione conjugate in vitro (2010), Physiol. Res., 59, 225-232.
[Ding 2009] Ding, S.; Lu, Q.; Zhang, Y.; Yang, Z.; Wen, X.; Zhang, L.; Lu, C. Enhanced sensitivity to oxidative stress in transgenic tobacco plants with decreased glutathione reductase activity leads to a decrease in ascorbate pool and ascorbate redox state (2009), Plant Mol. Biol., 69, 577-592.
[Kertulis-Tartar 2009] Kertulis-Tartar, G.M.; Rathinasabapathi, B.; Ma, L.Q. Characterization of glutathione reductase and catalase in the fronds of two Pteris ferns upon arsenic exposure (2009), Plant Physiol. Biochem., 47, 960-965.
[Marty 2009] Marty, L.; Siala, W.; Schwarzlaender, M.; Fricker, M.D.; Wirtz, M.; Sweetlove, L.J.; Meyer, Y.; Meyer, A.J.; Reichheld, J.P.; Hell, R. The NADPH-dependent thioredoxin system constitutes a functional backup for cytosolic glutathione reductase in Arabidopsis (2009), Proc. Natl. Acad. Sci. USA, 106, 9109-9114.
[Tandogan 2010a] Tandogan, B.; Ulusu, N.N. Purification and kinetics of bovine kidney cortex glutathione reductase (2010), Protein Pept. Lett., 17, 667-674.
[Arias 2010] Arias, D.G.; Marquez, V.E.; Beccaria, A.J.; Guerrero, S.A.; Iglesias, A.A. Purification and characterization of a glutathione reductase from Phaeodactylum tricornutum (2010), Protist, 161, 91-101.
[Zhao 2009a] Zhao, Y.; Seefeldt, T.; Chen, W.; Wang, X.; Matthees, D.; Hu, Y.; Guan, X. Effects of glutathione reductase inhibition on cellular thiol redox state and related systems (2009), Arch. Biochem. Biophys., 485, 56-62.
[Grellier 2010] Grellier, P.; Maroziene, A.; Nivinskas, H.; Sarlauskas, J.; Aliverti, A.; Cenas, N. Antiplasmodial activity of quinones: roles of aziridinyl substituents and the inhibition of Plasmodium falciparum glutathione reductase (2010), Arch. Biochem. Biophys., 494, 32-39.
[Zhao 2009b] Zhao, Y.; Seefeldt, T.; Chen, W.; Carlson, L.; Stoebner, A.; Hanson, S.; Foll, R.; Matthees, D.P.; Palakurthi, S.; Guan, X. Increase in thiol oxidative stress via glutathione reductase inhibition as a novel approach to enhance cancer sensitivity to X-ray irradiation (2009), Free Radic. Biol. Med., 47, 176-183.
[Tandogan 2010b] Tandogan, B.; Ulusu, N.N. Inhibition of purified bovine liver glutathione reductase with some metal ions (2010), J. Enzyme Inhib. Med. Chem., 25, 68-73.
[Liu 2009] Liu, X.; Sturla, S.J. Profiling patterns of glutathione reductase inhibition by the natural product illudin S and its acylfulvene analogues (2009), Mol. Biosyst., 5, 1013-1024.
[Can 2010] Can, B.; Kulaksiz Erkmen, G.; Dalmizrak, O.; Ogus, I.H.; Ozer, N. Purification and characterisation of rat kidney glutathione reductase (2010), Protein J., 29, 250-256.
[Murakami 2014] Murakami, K.; Tsubouchi, R.; Fukayama, M.; Yoshino, M. Copper-dependent inhibition and oxidative inactivation with affinity cleavage of yeast glutathione reductase (2014), Biometals, 27, 551-558 .
[Plancarte 2017] Plancarte, A.; Nava, G.; Munguia, J.A. A new thioredoxin reductase with additional glutathione reductase activity in Haemonchus contortus (2017), Exp. Parasitol., 177, 82-92 .
[Ji 2015] Ji, M.; Barnwell, C.V.; Grunden, A.M. Characterization of recombinant glutathione reductase from the psychrophilic Antarctic bacterium Colwellia psychrerythraea (2015), Extremophiles, 19, 863-874 .
[Adem 2016] Adem, S.; Ciftci, M. Purification and Characterization of glucose 6-phosphate dehydrogenase, 6-phosphogluconate dehydrogenase, and glutathione reductase from rat heart and inhibition effects of furosemide, digoxin, and dopamine on the enzymes aActivities (2016), J. Biochem. Mol. Toxicol., 30, 295-301 .
[Dawson 2017] Dawson, N.J.; Storey, K.B. Passive regeneration of glutathione Glutathione reductase regulation from the freeze-tolerant North American wood frog, Rana sylvatica (2017), J. Exp. Biol., 220, 3162-3171 .
[Achary 2015] Achary, V.M.; Reddy, C.S.; Pandey, P.; Islam, T.; Kaul, T.; Reddy, M.K. Glutathione reductase a unique enzyme molecular cloning, expression and biochemical characterization from the stress adapted C4 plant, Pennisetum glaucum (L.) R. Br (2015), Mol. Biol. Rep., 42, 947-962 .
[Horn 2018] Horn, T.; Bettray, W.; Slusarenko, A.; Gruhlke, M. S-Allylmercaptoglutathione is a substrate for glutathione reductase (E.C. 1.8.1.7) from yeast (Saccharomyces cerevisiae) (2018), Antioxidants (Basel), 7, 86 .
[VuThi 2019] VuThi, H.; Jang, S.H.; Lee, C. Cloning and characterization of a thermostable glutathione reductase from a psychrophilic Arctic bacterium Sphingomonas sp. (2019), FEMS Microbiol. Lett., 366, fnz218 .
[Hoffmann 2017] Hoffmann, C.; Dietrich, M.; Herrmann, A.K.; Schacht, T.; Albrecht, P.; Methner, A. Dimethyl fumarate induces glutathione recycling by upregulation of glutathione reductase (2017), Oxid. Med. Cell. Longev., 2017, 6093903 .